MNXR159810: reaction in the MetaNetX namespace

Reaction: (S)-3-Hydroxyoctanoyl-CoA (MNXM1093444) + NAD(+) (MNXM8) = 3-oxooctanoyl-CoA (MNXM1093448) + NADH (MNXM10)
Not balanced or not checked.
Compounds:
- (S)-3-Hydroxyoctanoyl-CoA (MNXM1093444; biggM:o3ctcoa)
- NAD(+) (MNXM8; chebi:57540), C21H26N7O14P2, charge -1, SMILES NC(=O)C1=CC=C[N+]([C@@H]2O[C@H](COP(=O)([O-])OP(=O)([O-])OC[C@H]3O[C@@H](N4C=NC5=C4N=CN=C5N)[C@H](O)[C@@H]3O)[C@@H](O)[C@H]2O)=C1
- 3-oxooctanoyl-CoA (MNXM1093448; chebi:62619), C29H44N7O18P3S, charge -4, SMILES CCCCCC(=O)CC(=O)SCCNC(=O)CCNC(=O)[C@H](O)C(C)(C)COP(=O)([O-])OP(=O)([O-])OC[C@H]1O[C@@H](N2C=NC3=C2N=CN=C3N)[C@H](O)[C@@H]1OP(=O)([O-])[O-]
- NADH (MNXM10; chebi:57945), C21H27N7O14P2, charge -2, SMILES NC(=O)C1=CN([C@@H]2O[C@H](COP(=O)([O-])OP(=O)([O-])OC[C@H]3O[C@@H](N4C=NC5=C4N=CN=C5N)[C@H](O)[C@@H]3O)[C@@H](O)[C@H]2O)C=CC1

The same reaction in each source database:
- BiGG O3CTR: H+ + Nicotinamide adenine dinucleotide - reduced + 3-oxo-octanoyl-coa = Nicotinamide adenine dinucleotide + (S)-3-Hydroxyoctanoyl-CoA
